Anaerobic glycolytic pathway
Collateral Glucose-Utlizing Pathwaya in Diabetic Polyneuropathy. Hiroki Mizukami, et al. Int J Mol Sci. 2021 Jan;22(1):94. PMC7796340, F7

Anaerobic glycolytic pathway. Pyruvate is metabolized to lactic acid by lactate dehydrogenase in anaerobic conditions evoked by ischemia in diabetic microangiopathy. Glut, glucose transporter; LDH, lactate dehydrogenase; PDH, pyruvate dehydrogenase; PDK, PDH kinase; TCA cycle, tricarboxylic acid cycle.
